Protoporphyrin-IX biosynthesis in Danio rerio (Zebrafish) (Brachydanio rerio)

Class: Porphyrin-containing compound metabolism

Sub-pathway: 5-aminolevulinate from glycine
Step 1 of 1: 5-aminolevulinate synthase, erythroid-specific, mitochondrial, gene alas2, UniProt Q9YHT4, EC 2.3.1.37
  succinyl-CoA + glycine + H(+) => 5-aminolevulinate + CO2 + CoA [RHEA:12921]
  Cofactors: pyridoxal 5'-phosphate
  Location: Mitochondrion inner membrane; Peripheral membrane protein
  Evidence for the pathway: by similarity

Sub-pathway: coproporphyrinogen-III from 5-aminolevulinate
Step 4 of 4: Uroporphyrinogen decarboxylase, gene urod, UniProt Q9PTS2, EC 4.1.1.37
  uroporphyrinogen III + 4 H(+) => coproporphyrinogen III + 4 CO2 [RHEA:19865]
  uroporphyrinogen I + 4 H(+) => coproporphyrinogen I + 4 CO2 [RHEA:31239]
  Location: Cytoplasm, cytosol
  Function: Catalyzes the sequential decarboxylation of the four acetate side chains of uroporphyrinogen to form coproporphyrinogen and participates in the fifth step in the heme biosynthetic pathway. Isomer I or isomer III of uroporphyrinogen may serve as substrate, but only coproporphyrinogen III can ultimately be converted to heme (By similarity). In vitro also decarboxylates pentacarboxylate porphyrinogen I (PubMed:9806541).
  Evidence for the pathway: by similarity
